OLR1 (oxidized low density lipoprotein (lectin-like) receptor 1)
Signalling relations curated in SPIKE. Organism: Homo sapiens.

Interacts with: HSPA1L [PMID 15792802]; OLR1 [PMID 19664054]; OLR1 [PMID 19664054]